Organism: Crocosphaera subtropica (strain ATCC 51142 / BH68) (Cyanothece sp. (strain ATCC 51142))

Sub-pathway: S-adenosyl-L-methionine from L-methionine
Step 1 of 1: S-adenosylmethionine synthase, gene metK (cce_1822), UniProt B1WZM0, EC 2.5.1.6
  L-methionine + ATP + H2O = S-adenosyl-L-methionine + phosphate + diphosphate [RHEA:21080]
  Cofactors: Mg(2+), K(+)
  Location: Cytoplasm
  Evidence for the pathway: by sequence model

Pathway: S-adenosyl-L-methionine biosynthesis (amino-acid biosynthesis) in Crocosphaera subtropica (strain ATCC 51142 / BH68) (Cyanothece sp. (strain ATCC 51142)).
